Participants:
- an N(4)-{alpha-Neu5Ac-(2->6)-beta-D-Gal-(1->4)-beta-D-GlcNAc-(1->2)-alpha-D-Man-(1->3)-[beta-D-Gal-(1->4)-beta-D-GlcNAc-(1->2)-alpha-D-Man-(1->6)]-beta-D-Man-(1->4)-beta-D-GlcNAc-(1->4)-beta-D-GlcNAc}-L-asparaginyl-[protein]: GENERIC:20024; reactive part an N(4)-{alpha-Neu5Ac-(2->6)-beta-D-Gal-(1->4)-beta-D-GlcNAc-(1->2)-alpha-D-Man-(1->3)-[beta-D-Gal-(1->4)-beta-D-GlcNAc-(1->2)-alpha-D-Man-(1->6)]-beta-D-Man-(1->4)-beta-D-GlcNAc-(1->4)-beta-D-GlcNAc}-L-Asn residue (CHEBI:232682)
- CMP-N-acetyl-beta-neuraminate [CMP-N-acetyl-β-neuraminate(2−)]: CHEBI:57812; formula C20H29N4O16P, charge -2; SMILES CC(=O)N[C@H]1[C@H]([C@H](O)[C@H](O)CO)O[C@](OP(=O)([O-])OC[C@H]2O[C@@H](n3ccc(N)nc3=O)[C@H](O)[C@@H]2O)(C(=O)[O-])C[C@@H]1O
- an N(4)-{alpha-Neu5Ac-(2->6)-beta-D-Gal-(1->4)-beta-D-GlcNAc-(1->2)-alpha-D-Man-(1->3)-[alpha-Neu5Ac-(2->6)-beta-D-Gal-(1->4)-beta-D-GlcNAc-(1->2)-alpha-D-Man-(1->6)]-beta-D-Man-(1->4)-beta-D-GlcNAc-(1->4)-beta-D-GlcNAc}-L-asparaginyl-[protein]: GENERIC:20306; reactive part an N(4)-{alpha-Neu5Ac-(2->6)-beta-D-Gal-(1->4)-beta-D-GlcNAc-(1->2)-alpha-D-Man-(1->3)-[alpha-Neu5Ac-(2->6)-beta-D-Gal-(1->4)-beta-D-GlcNAc-(1->2)-alpha-D-Man-(1->6)]-beta-D-Man-(1->4)-beta-D-GlcNAc-(1->4)-beta-D-GlcNAc}-L-Asn residue (CHEBI:233611)
- CMP [cytidine 5'-monophosphate(2−)]: CHEBI:60377; formula C9H12N3O8P, charge -2; SMILES Nc1ccn([C@@H]2O[C@H](COP(=O)([O-])[O-])[C@@H](O)[C@H]2O)c(=O)n1
- H(+) [hydron]: CHEBI:15378; formula H, charge 1; SMILES [H+]
Reaction SMILES (left to right): *N[C@@H](CC(=O)N[C@@H]1O[C@H](CO)[C@@H](O[C@@H]2O[C@H](CO)[C@@H](O[C@@H]3O[C@H](CO[C@H]4O[C@H](CO)[C@@H](O)[C@H](O)[C@@H]4O[C@@H]4O[C@H](CO)[C@@H](O[C@@H]5O[C@H](CO)[C@H](O)[C@H](O)[C@H]5O)[C@H](O)[C@H]4NC(C)=O)[C@@H](O)[C@H](O[C@H]4O[C@H](CO)[C@@H](O)[C@H](O)[C@@H]4O[C@@H]4O[C@H](CO)[C@@H](O[C@@H]5O[C@H](CO[C@]6(C(=O)[O-])C[C@H](O)[C@@H](NC(C)=O)[C@]([H])([C@H](O)[C@H](O)CO)O6)[C@H](O)[C@H](O)[C@H]5O)[C@H](O)[C@H]4NC(C)=O)[C@@H]3O)[C@H](O)[C@H]2NC(C)=O)[C@H](O)[C@H]1NC(C)=O)C(*)=O.[H][C@@]1([C@H](O)[C@H](O)CO)O[C@](OP(=O)([O-])OC[C@H]2O[C@@H](N3C=CC(N)=NC3=O)[C@H](O)[C@@H]2O)(C(=O)[O-])C[C@H](O)[C@H]1NC(C)=O>>*N[C@@H](CC(=O)N[C@@H]1O[C@H](CO)[C@@H](O[C@@H]2O[C@H](CO)[C@@H](O[C@@H]3O[C@H](CO[C@H]4O[C@H](CO)[C@@H](O)[C@H](O)[C@@H]4O[C@@H]4O[C@H](CO)[C@@H](O[C@@H]5O[C@H](CO[C@]6(C(=O)[O-])C[C@H](O)[C@@H](NC(C)=O)[C@]([H])([C@H](O)[C@H](O)CO)O6)[C@H](O)[C@H](O)[C@H]5O)[C@H](O)[C@H]4NC(C)=O)[C@@H](O)[C@H](O[C@H]4O[C@H](CO)[C@@H](O)[C@H](O)[C@@H]4O[C@@H]4O[C@H](CO)[C@@H](O[C@@H]5O[C@H](CO[C@]6(C(=O)[O-])C[C@H](O)[C@@H](NC(C)=O)[C@]([H])([C@H](O)[C@H](O)CO)O6)[C@H](O)[C@H](O)[C@H]5O)[C@H](O)[C@H]4NC(C)=O)[C@@H]3O)[C@H](O)[C@H]2NC(C)=O)[C@H](O)[C@H]1NC(C)=O)C(*)=O.NC1=NC(=O)N([C@@H]2O[C@H](COP(=O)([O-])[O-])[C@@H](O)[C@H]2O)C=C1.[H+]
Status: approved, chemically balanced.

Enzymes curated in Swiss-Prot (3 proteins, 3 organisms):
- Homo sapiens (Human): ST6GAL1, Beta-galactoside alpha-2,6-sialyltransferase 1 (P15907; physiological direction left-to-right; experimental; PMID:36280670)
- Mus musculus (Mouse): St6gal1, Beta-galactoside alpha-2,6-sialyltransferase 1 (Q64685; physiological direction left-to-right; by similarity)
- Rattus norvegicus (Rat): St6gal1, Beta-galactoside alpha-2,6-sialyltransferase 1 (P13721; physiological direction left-to-right; by similarity)

Literature: PMID:36280670

These participants make up RHEA:84119: an N(4)-{alpha-Neu5Ac-(2->6)-beta-D-Gal-(1->4)-beta-D-GlcNAc-(1->2)-alpha-D-Man-(1->3)-[beta-D-Gal-(1->4)-beta-D-GlcNAc-(1->2)-alpha-D-Man-(1->6)]-beta-D-Man-(1->4)-beta-D-GlcNAc-(1->4)-beta-D-GlcNAc}-L-asparaginyl-[protein] + CMP-N-acetyl-beta-neuraminate = an N(4)-{alpha-Neu5Ac-(2->6)-beta-D-Gal-(1->4)-beta-D-GlcNAc-(1->2)-alpha-D-Man-(1->3)-[alpha-Neu5Ac-(2->6)-beta-D-Gal-(1->4)-beta-D-GlcNAc-(1->2)-alpha-D-Man-(1->6)]-beta-D-Man-(1->4)-beta-D-GlcNAc-(1->4)-beta-D-GlcNAc}-L-asparaginyl-[protein] + CMP + H(+)
